Signaling by MCH mediated by MCHR2 receptor via G-alpha-q/11 (phospholipase c-activating, IP3, DAG)(Human).
Organism: Homo sapiens
Type: Gene Ontology causal activity model
Gene products: GNAQ, MCHR2, PLCB3, PMCH

Activities:
1. melanin-concentrating hormone activity, enabled by PMCH [PMID 38710677]
   occurs in: extracellular region [PMID 15340116]
   part of: G protein-coupled receptor signaling pathway [PMID 38710677]
   directly positively regulates (+) step 2 (MCHR2 melanin-concentrating hormone receptor activity) [PMID 15340116]

2. melanin-concentrating hormone receptor activity, enabled by MCHR2 [PMID 38710677]
   input: GNAQ [PMID 38710677]
   occurs in: plasma membrane [PMID 38710677]
   part of: phospholipase C-activating G protein-coupled receptor signaling pathway (part of G protein-coupled receptor signaling pathway) [PMID 38710677]
   directly positively regulates (+) step 3 (GNAQ G protein activity) [PMID 37591889]

3. G protein activity, enabled by GNAQ [PMID 37991948]
   occurs in: cytoplasmic side of plasma membrane [PMID 19001095]
   part of: phospholipase C-activating G protein-coupled receptor signaling pathway [PMID 37991948]
   directly positively regulates (+) step 4 (PLCB3 phosphatidylinositol-4,5-bisphosphate phospholipase C activity) [PMID 37991948]

4. phosphatidylinositol-4,5-bisphosphate phospholipase C activity, enabled by PLCB3 [PMID 9188725]
   occurs in: cytoplasm [PMID 29122926]
   output: 1D-myo-inositol 1,4,5-trisphosphate(6-) [PMID 9188725]; 1,2-diacyl-sn-glycerol [PMID 9188725]
   part of: phospholipase C-activating G protein-coupled receptor signaling pathway [PMID 20966218]